Pathway figure: Interplay between mitophagy and NLRP3 inflammasome in kidney diseases
Paper: Transformation of acute kidney injury to chronic kidney disease: the interaction between mitophagy and NLRP3 inflammasome. Yixin Zhu, et al. Front Mol Biosci. 2025;12(NA). PMC12504097, F1
Candidate Homo sapiens genes, from OCR of the figure and alias matching: TEC, NLRP3, PINK1, BNIP3, MFN1, MFN2, MTOR, GSDMD

Caption: The interplay between mitophagy and NLRP3 inflammasome in kidney diseases. Classic NLRP3 inflammasome activation is a two-step process. During the priming phase, TLR can recognize DAMPs and PAMPs produced by continuous exposure to kidney disease and activate the NF-κB pathway to upregulate the expression of NLRP3, pro-IL-1β and pro-IL-18. During the activation phase, multiple stimulis trigger the assembly of inflammasomes to activate Caspase-1 by inducing K+ efflux, Ca2+ influx, mitochondrial dysfunction, ROS and mtDNA release. Activated Caspase-1 cleaves pro-IL-1β and pro-IL-18 into activated forms and cracks GSDMD, whose N-terminal fragments form pores in the cell membrane and initiate pyroptosis. Moderate mitophagy can help inhibit excessive inflammation and maintain renal tubular epithelial cell homeostasis. This process mainly relies on the PINK1-Parkin pathway, receptor-mediated pathways (such as BNIP3, NIX, and FUNDC1) and the dual regulation of mTOR. Moderate mitochondrial dynamics and mitochondrial biogenesis can also inhibits the activation of the NLRP3 inflammasome by modulating mitophagy. The activation of mitophagy inhibits the NLRP3 inflammasome and reduces pyroptosis, which decreases the profibrotic signal (α-SMA, Coll-1, FN1, TGFβ-1) and delaying the progression of renal fibrosis (By Figdraw). TEC, Tublular epithelial cell; PAMPs, Pathogen-associated molecular patterns; DAMPs, Danger-associated molecular patterns; TLR, Toll-like receptor; NF-κB, Nuclear factor-kappaB; ROS, Reactive oxygen species; NLRP3, Nucleotide-binding oligomerization domain-like receptor protein 3; IL, Interleukin; GSDMD, Gasdermin D; N-GSDMD, N-terminal Gasdermin D; PINK, PTEN-induced putative kinase 1; p62, protein p62; BNIP3, Bcl-2 interacting Protein 3; FUNDC1, FUN 14 domain containing 1; mTOR, Mammalian target of rapamycin; NIX, NIP3-like protein X; HIF-1α, Hypoxia inducible factor-1α; PGC-1α, Peroxisome proliIerators-activated receptor-γ coactivator-α; Mfn, Mitofusin; DRP1, Dynamin-related protein 1; OPA1, Optic atrophy 1; ECM, Extracellular matrix; TGF-β, Transforming growth factor-β; α-SMA, α-smooth muscle actin
